MED8: innate immunity interactions
Curated in InnateDB. Organism: Homo sapiens.

- APP interacts with MED8 (physical association). protein array, PMID 21832049